Left side:
- N-ethylmaleimide: CHEBI:44485; formula C6H7NO2, charge 0; SMILES CCN1C(=O)C=CC1=O
- NADPH [NADPH(4−)]: CHEBI:57783; formula C21H26N7O17P3, charge -4; SMILES NC(=O)C1=CN([C@@H]2O[C@H](COP(=O)([O-])OP(=O)([O-])OC[C@H]3O[C@@H](n4cnc5c(N)ncnc54)[C@H](OP(=O)([O-])[O-])[C@@H]3O)[C@@H](O)[C@H]2O)C=CC1
- H(+) [hydron]: CHEBI:15378; formula H, charge 1; SMILES [H+]
Right side:
- N-ethylsuccinimide: CHEBI:44348; formula C6H9NO2, charge 0; SMILES CCN1C(=O)CCC1=O
- NADP(+) [NADP(3−)]: CHEBI:58349; formula C21H25N7O17P3, charge -3; SMILES NC(=O)c1ccc[n+]([C@@H]2O[C@H](COP(=O)([O-])OP(=O)([O-])OC[C@H]3O[C@@H](n4cnc5c(N)ncnc54)[C@H](OP(=O)([O-])[O-])[C@@H]3O)[C@@H](O)[C@H]2O)c1
Reaction SMILES (left to right): CCN1C(=O)C=CC1=O.NC(=O)C1=CN([C@@H]2O[C@H](COP(=O)([O-])OP(=O)([O-])OC[C@H]3O[C@@H](N4C=NC5=C4N=CN=C5N)[C@H](OP(=O)([O-])[O-])[C@@H]3O)[C@@H](O)[C@H]2O)C=CC1.[H+]>>CCN1C(=O)CCC1=O.NC(=O)C1=CC=C[N+]([C@@H]2O[C@H](COP(=O)([O-])OP(=O)([O-])OC[C@H]3O[C@@H](N4C=NC5=C4N=CN=C5N)[C@H](OP(=O)([O-])[O-])[C@@H]3O)[C@@H](O)[C@H]2O)=C1
Status: approved, chemically balanced.

Enzymes curated in Swiss-Prot (1 proteins, 1 organisms):
- Escherichia coli (strain K12): nemA, N-ethylmaleimide reductase (P77258; experimental; PMID:23506073, PMID:9013822)

Literature: PMID:12660247, PMID:9210251

These participants make up RHEA:35523: N-ethylmaleimide + NADPH + H(+) = N-ethylsuccinimide + NADP(+)
Gene Ontology function: GO:0008748 N-ethylmaleimide reductase activity
Cross-references: EcoCyc RXN0-5101; MetaCyc RXN0-5101
Specific form of: A + NADPH + H(+) = AH2 + NADP(+) (RHEA:13149)
